# The Synthetic TP359 Peptide (TP359) Family (TC 1.D.71)

Transporter Classification Database family. Class 1: Channels/Pores; subclass 1.D: Non-Ribosomally Synthesized Channels.

TP359 (MYR-KKALK-[K]D-amide, C41H81N9O6) was synthesized with > 95 % purity by Therapeutic Peptides Inc.) is bactericidal against Pseudomonas aeruginosa as determined by reduced bacteria counts, membrane damage and cytoplasmic membrane depolarization, but it was non-toxic to mouse J774 macrophages and human lung A549 epithelial cells (Dosunmu et al. 2016). Electron microscopy analyses showed TP359 bactericidal effects involve structural changes of the bacterium from viable rod-shaped cells to those with cell membrane damage, proceeding into the efflux of cytoplasmic contents and emergence of ghost cells. Gene expression analyses on the effects of TP359 on outer membrane biogenesis genes revealed marked down-regulation, particularly of oprF, which encodes a major structural and outer membrane porin (OprF). In two strains studied, the peptide caused deregulation of outer membrane genes and reduced structural stability. probably leading to cell death (Dosunmu et al. 2016).